Intracellular demand in Plasmodium cynomolgi strain B
Subsystem of iAM_Pc455, a genome-scale metabolic model of Plasmodium cynomolgi strain B. It holds 9 reactions.
The model file names no subsystems; reactions are grouped by the subsystem or pathway that their identifiers have in BiGG, VMH, KEGG or MetaCyc, so a group may be only a fragment of its pathway.

Boundary reactions, lysosome, leaves the system: Hemozoin.
Boundary reactions, cytosol, leaves the system: Glycolaldehyde; 5-Methylthio-5-deoxy-D-ribose 1-phosphate; L-Homocysteine; L Saccharopine; Phosphatidylinositol 3,4,5-trisphosphate(plasmodium,C16:0,C18:1); 1D myo Inositol 1 3 4 5 6 pentakisphosphate; Phosphatidylinositol 3,4,5-trisphosphate(plasmodium,C18:0,C18:1); 5-Oxopentanoate.